Type: synthetic organic

Targets:
1. S1P1 receptor [S1PR1] (agonist; pEC50 10.1; human; PMID 27714763)
2. S1P1 receptor [S1PR1] (agonist; pEC50 10.9; human; PMID 31805144)

Ligand: amiselimod phosphate